Organism: Escherichia coli K-12
Cofactors: Manganese, NADPH
EC: 1.1.1.267
Copies in the complex: 2

## Function
Involved in 1-deoxy-D-xylulose-5-phosphate reductoisomerase activity. Catalyzes the NADP-dependent rearrangement and reduction of 1-deoxy-D-xylulose-5-phosphate (DXP) to 2-C-methyl-D-erythritol 4-phosphate (MEP).

## Reactions catalysed
NADPH + Hydrogen Ion + 1-Deoxy-D-xylulose 5-phosphate => NADP + 2-C-methyl-D-erythritol 4-phosphate

Enzyme or complex: 1-deoxy-D-xylulose 5-phosphate reductoisomerase (dxr, UniProt P45568)